Coenzyme F420 biosynthesis in Haloarcula marismortui (strain ATCC 43049 / DSM 3752 / JCM 8966 / VKM B-1809) (Halobacterium marismortui)

Class: Cofactor biosynthesis

Member: 2-phospho-L-lactate guanylyltransferase, gene cofC (rrnAC3282), UniProt Q5UXM7, EC 2.7.7.68
  (2S)-2-phospholactate + GTP + H(+) = (2S)-lactyl-2-diphospho-5'-guanosine + diphosphate [RHEA:63424]
  Evidence for the pathway: by sequence model
Member: 2-phospho-L-lactate transferase, gene cofD (rrnAC0051), UniProt Q5V5R9, EC 2.7.8.28
  (2S)-lactyl-2-diphospho-5'-guanosine + 7,8-didemethyl-8-hydroxy-5-deazariboflavin = oxidized coenzyme F420-0 + GMP + H(+) [RHEA:63444]
  Cofactors: Mg(2+)
  Function: Catalyzes the transfer of the 2-phospholactate moiety from (2S)-lactyl-2-diphospho-5'-guanosine to 7,8-didemethyl-8-hydroxy-5-deazariboflavin (FO) with the formation of oxidized coenzyme F420-0 and GMP.
  Evidence for the pathway: by sequence model
Member: Coenzyme F420:L-glutamate ligase, gene cofE (rrnAC2436), UniProt Q5UZQ7, EC 6.3.2.31, 6.3.2.34
  oxidized coenzyme F420-0 + GTP + L-glutamate = oxidized coenzyme F420-1 + GDP + phosphate + H(+) [RHEA:30555]
  oxidized coenzyme F420-1 + GTP + L-glutamate = oxidized coenzyme F420-2 + GDP + phosphate + H(+) [RHEA:30523]
  Cofactors: Mg(2+), Mn(2+), K(+)
  Function: Catalyzes the GTP-dependent successive addition of two or more gamma-linked L-glutamates to the L-lactyl phosphodiester of 7,8-didemethyl-8-hydroxy-5-deazariboflavin (F420-0) to form coenzyme F420-0-glutamyl-glutamate (F420-2) or polyglutamated F420 derivatives.
  Evidence for the pathway: by sequence model
